Regulon: FabR2 regulon
Species: Reinekea sp. MED297
Database: RegPrecise 3
Biological process: Fatty acid biosynthesis
Effector: Unsaturated acyl-CoA; Unsaturated acyl-ACP
Regulator family: TetR
Regulator locus tag: MED297_12512
Regulog: FabR2 - Oceanospirillales/Alteromonadales
Regulator type: Transcription factor
Regulation mode: repressor
Size: 2 genes in 2 operons
Method: comparative genomics reconstruction; positions are relative to the first gene's start codon

Regulated operons:
Operon hyIII
  Site: AATATACACTTGTATATT at -43 (score 6.2)
  hyIII (MED297_00660): COG1272: Predicted membrane protein hemolysin III homolog
Operon lcfH
  Site: AATATACATCTGTATATT at -37 (score 6.2)
  lcfH (MED297_11585): putative long-chain-fatty-acid--CoA ligase
